EC 4.2.3.13: (+)-delta-cadinene synthase

Other names: D-cadinene synthase
Class: Lyases (EC 4.-.-.-) > Carbon-oxygen lyases (EC 4.2.-.-) > Acting on phosphates (EC 4.2.3.-)
Reaction catalysed:
- (2E,6E)-farnesyl diphosphate = (1S,8aR)-delta-cadinene + diphosphate
Rhea reactions: (2E,6E)-farnesyl diphosphate = (1S,8aR)-delta-cadinene + diphosphate (RHEA:19525)
Comments:
- The sesquiterpenoid (+)-delta-cadinene is an intermediate in phytoalexin biosynthesis.
- Formerly EC 4.6.1.11.
Cofactors recorded on its proteins: Mg(2+) (8), Mn(2+) (1)
Pathways recorded on its proteins:
- Secondary metabolite biosynthesis; terpenoid biosynthesis (7)

Swiss-Prot proteins (8 in 5 organisms):
- Cucumis melo (Muskmelon): B2KSJ5
- Gossypium arboreum (Tree cotton) (Gossypium nanking): Q39761, Q39760, CAD1-A (Q43714), CAD1-C2 (O49853)
- Gossypium hirsutum (Upland cotton) (Gossypium mexicanum): CDN1 (P93665)
- Ricinus communis (Castor bean): TPS1 (B9S9Z3)
- Thapsia garganica (Deadly carrot) (Elaeoselinum garganicum): STS1 (K4L9M2)
